EC 3.5.5.1: nitrilase (BRENDA) (part 4 of 8)
Reaction: A nitrile + 2 H2O = a carboxylate + NH3

Gupta, V.; Gaind, S.; Verma, P.; Sood, N.; Srivastava, A. Purification and characterization of intracellular nitrilases from Rhodococcus sp. - potential role of periplasmic nitrilase (2010), Afr. J. Microbiol. Res., 4, 1148-1153.
Organisms: Rhodococcus fascians, Rhodococcus fascians MTCC-1531, Rhodococcus rhodochrous, Rhodococcus rhodochrous MTCC-291
Substrates and products: benzonitrile + 2 H2O -> benzoic acid + NH3 (the substrate concentration of 40 mM is optimum for hydrolyzing benzonitrile) [Rhodococcus rhodochrous, Rhodococcus fascians, Rhodococcus fascians MTCC-1531, Rhodococcus rhodochrous MTCC-291]
Localisation: cytoplasm [Rhodococcus rhodochrous, Rhodococcus fascians]; periplasm [Rhodococcus rhodochrous, Rhodococcus fascians]
pH optimum: 8 [Rhodococcus fascians]; 8.5 [Rhodococcus rhodochrous]
Temperature optimum: 40 °C [Rhodococcus rhodochrous, Rhodococcus fascians]
Temperature range: 5-40 °C (nitrilase activity increases gradually from 5-40°C only, no further increase in activity is recorded above 40°C) [Rhodococcus fascians]; 5-50 °C (the enzyme activity increases gradually from 5-45°C and decreases drastically at 50°C) [Rhodococcus rhodochrous]
pH stability: 9.5 (the enzyme retains about 68% activity at pH 9.5) [Rhodococcus rhodochrous]; 9.5 (the enzyme retains about 72% activity at pH 9.5) [Rhodococcus fascians]
Thermal stability: 45 °C (incubation at 45°C does not affect the activity of nitrilase enzyme. A gradual decrease in benzonitrile hydrolyzing activity is observed up to 4 h of pre-incubation at 45°C followed by no detectable enzyme activity) [Rhodococcus rhodochrous]; 45 °C (the enzyme activity decreases up to 5 h at 45°c with no further detectable enzyme activity) [Rhodococcus fascians]

Malandra, A.; Cantarella, M.; Kaplan, O.; Vejvoda, V.; Uhnakova, B.; Stepankova, B.; Kubac, D.; Martinkova, L. Continuous hydrolysis of 4-cyanopyridine by nitrilases from Fusarium solani O1 and Aspergillus niger K10 (2009), Appl. Microbiol. Biotechnol., 85, 277-284.
Organisms: Aspergillus niger, Aspergillus niger K10, Fusarium solani, Fusarium solani O1
Substrates and products: 4-cyanopyridine + 2 H2O -> 4-pyridinecarboxylic acid + NH3 [Aspergillus niger, Fusarium solani, Fusarium solani O1, Aspergillus niger K10]
Thermal stability: 30 °C (the enzyme is fairly stable at 30° C with a half-life of 50 h) [Fusarium solani]; 40 °C (the enzyme exhibits a half-life of 87 h at 40°C) [Aspergillus niger]
Names used: NIT1 [Aspergillus niger, Fusarium solani]

Williamson, D.S.; Dent, K.C.; Weber, B.W.; Varsani, A.; Frederick, J.; Thuku, R.N.; Cameron, R.A.; van Heerden, J.H.; Cowan, D.A.; Sewell, B.T. Structural and biochemical characterization of a nitrilase from the thermophilic bacterium, Geobacillus pallidus RAPc8 (2010), Appl. Microbiol. Biotechnol., 88, 143-153.
Organisms: Aeribacillus pallidus, Aeribacillus pallidus RAPc8 (NRRL: B-59396)
Protein: Q0PIV8 [Aeribacillus pallidus, Aeribacillus pallidus RAPc8 (NRRL: B-59396)]
Substrates and products: 3-phenylproprionitrile + H2O -> 3-phenylpropionic acid + NH3 (1650% substrate conversion compared to benzonitrile) [Aeribacillus pallidus, Aeribacillus pallidus RAPc8 (NRRL: B-59396)]; 4-chlorobenzonitrile + H2O -> ? (329% substrate conversion compared to benzonitrile) [Aeribacillus pallidus, Aeribacillus pallidus RAPc8 (NRRL: B-59396)]; 4-cyanopyridine + 2 H2O -> 4-pyridinecarboxylic acid + NH3 (1138% substrate conversion compared to benzonitrile) [Aeribacillus pallidus, Aeribacillus pallidus RAPc8 (NRRL: B-59396)]; benzonitrile + 2 H2O -> benzoic acid + NH3 (100% substrate conversion) [Aeribacillus pallidus, Aeribacillus pallidus RAPc8 (NRRL: B-59396)]; the enzyme does not hydrolyze benzamide [Aeribacillus pallidus, Aeribacillus pallidus RAPc8 (NRRL: B-59396)]; R(+)-mandelonitrile + H2O -> ? (316% substrate conversion compared to benzonitrile) [Aeribacillus pallidus]
Subunits: homohexadecamer (16 * 35790, calculated from amino acid sequence) [Aeribacillus pallidus]
Molecular weight: 35790 Da (16 * 35790, calculated from amino acid sequence) [Aeribacillus pallidus]; 600000 Da (native enzyme, gel filtration) [Aeribacillus pallidus]
Purification: Hiprep 16/10 Q XL column chromatography and Sephacryl S-300 gel filtration [Aeribacillus pallidus]

Bayer, S.; Birkemeyer, C.; Ballschmiter, M. A nitrilase from a metagenomic library acts regioselectively on aliphatic dinitriles (2011), Appl. Microbiol. Biotechnol., 89, 91-98.
Organisms: uncultured bacterium
Protein: E1A0Z9 (gene nit1)
Substrates and products: 2-methylglutaronitrile + 2 H2O -> 4-cyanopentanoic acid + NH3 (regioselectivity of Nit1); 3-cyanopyridine + 2 H2O -> pyridine 3-carboxylic acid + NH3; 3-phenylpropionitrile + H2O -> 3-phenylpropionic acid + NH3; cinnamonitrile + H2O -> ?; glutaronitrile + H2O -> glutaric acid + NH3; Nit1 substrate specificity, overview. Significant activities are observed with the aromatic substrates 3-phenylpropionitrile and cinnamonitrile. To a minor degree, the heterocyclic 3-cyanopyridine is also accepted as substrate. In contrast to aliphatic dinitriles, the aliphatic mononitriles acetonitrile, propionitrile, and butyronitrile are almost not converted by Nit1, no activity on malononitrile
KM: 47 mM for glutaronitrile (pH 7.0, 30°C, recombinant His-tagged Nit1)
kcat/KM: 0.48 mM-1 s-1 for glutaronitrile (pH 7.0, 30°C, recombinant His-tagged Nit1)
Source tissue: no growth on 4-tolunitrile or 4-hydroxybenzonitrile as sole nitrogen sources
Subunits: x * 38000, about, SDS-PAGE
Molecular weight: 38000 Da (x * 38000, about, SDS-PAGE)
pH optimum: 7 (recombinant His-tagged Nit1)
pH range: 5-9 (over 50% of maximal activity within this range)
Temperature optimum: 30 °C (recombinant His-tagged Nit1)
Thermal stability: 40 °C (purified recombinant His-tagged Nit1, 1 h, stable); 50 °C (purified recombinant His-tagged Nit1, 30 min, loss of 50% activity); 60 °C (purified recombinant His-tagged Nit1, 10 in, complete inactivation)
Cloning: gene nit1, DNA and amino acid sequence determination and analysis, expression of His-tagged Nit1 in Escherichia coli strain BL21(DE3)
Purification: recombinant His-tagged Nit1 from Escherichia coli strain BL21(DE3) by nickel affinity chromatography and gel filtration
Names used: NIT1; nitrilase

Vesela, A.B.; Franc, M.; Pelantova, H.; Kubac, D.; Vejvoda, V.; Sulc, M.; Bhalla, T.C.; Mackova, M.; Lovecka, P.; Jan?, P.; Demnerova, K.; Martinkova, L. Hydrolysis of benzonitrile herbicides by soil actinobacteria and metabolite toxicity (2010), Biodegradation, 21, 761-770.
Organisms: Nocardia globerula, Nocardia globerula NHB-2, Rhodococcus rhodochrous, Rhodococcus rhodochrous PA-34, Rhodococcus sp., Rhodococcus sp. NDB 1165
Substrates and products: 3,5-dibromo-4-hydroxybenzonitrile + H2O -> 3,5-dibromo-4-hydroxybenzoic acid + NH3 (i.e. bromoxynil, is a better substrate than ioxynil, but shows lower reaction rate than chloroxynil and benzonitrile) [Rhodococcus rhodochrous, Nocardia globerula, Rhodococcus sp., Rhodococcus sp. NDB 1165, Nocardia globerula NHB-2, Rhodococcus rhodochrous PA-34]; 3,5-dichloro-4-hydroxybenzonitrile + H2O -> 3,5-dichloro-4-hydroxybenzoic acid + NH3 (i.e. chloroxynil, is a better substrate than bromoxynil and ioxynil, but shows lower reaction rate than benzonitrile) [Rhodococcus rhodochrous, Nocardia globerula, Rhodococcus sp., Rhodococcus sp. NDB 1165, Nocardia globerula NHB-2, Rhodococcus rhodochrous PA-34]; 3,5-diiodo-4-hydroxybenzonitrile + H2O -> 3,5-diiodo-4-hydroxybenzoic acid + NH3 (worst substrate with lowest reaction rate) [Rhodococcus rhodochrous, Nocardia globerula, Rhodococcus sp., Rhodococcus sp. NDB 1165, Nocardia globerula NHB-2, Rhodococcus rhodochrous PA-34]; benzonitrile + 2 H2O -> benzoic acid + NH3 (best substrate with highest reaction rate) [Rhodococcus rhodochrous, Nocardia globerula, Rhodococcus sp., Rhodococcus sp. NDB 1165, Nocardia globerula NHB-2, Rhodococcus rhodochrous PA-34]; the enzyme does not hydrolyzed dichlobenil (2,6-dichlorobenzonitrile) [Rhodococcus rhodochrous, Nocardia globerula, Rhodococcus sp., Rhodococcus sp. NDB 1165, Nocardia globerula NHB-2, Rhodococcus rhodochrous PA-34]

Kumar, S.; Mohan, U.; Kamble, A.L.; Pawar, S.; Banerjee, U.C. Cross-linked enzyme aggregates of recombinant Pseudomonas putida nitrilase for enantioselective nitrile hydrolysis (2010), Biores. Technol., 101, 6856-6858.
Organisms: Pseudomonas putida, Pseudomonas putida MTCC 5110
Substrates and products: mandelonitrile + 2 H2O -> mandelic acid + NH3 [Pseudomonas putida, Pseudomonas putida MTCC 5110]
pH optimum: 7 (the activity in the CLEA increases with the increase in the pH of cross-linking solution and it is maximum at pH 7.0) [Pseudomonas putida]
Thermal stability: 4 °C (activity of cross-linked enzyme aggregate preparation remains stable up to 75 h at 4°C while the free enzyme loses 90% activity at this temperature in 75 h) [Pseudomonas putida]
Stability: nitrilase aggregates are prepared using ammonium sulfate (35%) precipitation followed by cross-linking with glutaraldehyde (125 mM) which renders 70% activity retention [Pseudomonas putida]
Cloning: expressed in Escherichia coli BL21(DE3) cells [Pseudomonas putida]
Purification: 35% (w/v) ammonium sulfate precipitation [Pseudomonas putida]

Schreiner, U.; Hecher, B.; Obrowsky, S.; Waich, K.; Klempier, N.; Steinkellner, G.; Gruber, K.; Rozzell, J.; Glieder, A.; Winkler, M. Directed evolution of Alcaligenes faecalis nitrilase (2010), Enzyme Microb. Technol., 47, 140-146.
Organisms: Alcaligenes faecalis, Alcaligenes faecalis JM3
Protein: P20960 [Alcaligenes faecalis, Alcaligenes faecalis JM3]
Substrates and products: (R)-2-chloromandelonitrile + H2O -> (R)-2-chloromandelic acid + (S)-2-chloromandelic acid + NH3 (product: the wild type enzyme yields 76% (R)-2-chloromandelic acid and 9% (S)-2-chloromandelic acid at pH 7.5, as well as 12% (R)-2-chloromandelic acid and no (S)-2-chloromandelic acid at pH 4.5) [Alcaligenes faecalis, Alcaligenes faecalis JM3]; 2-phenylpropionitrile + 2 H2O -> 2-phenylpropionic acid + NH3 [Alcaligenes faecalis, Alcaligenes faecalis JM3]
Specific activity: 0.1 µmol/min/mg (the specific activity is less than 0.1 micromol/min/mg, wild type enzyme, using (R)-2-chloromandelonitrile as substrate, in 50 mM potassium phosphate buffer, at pH 4.5 and 30°C) [Alcaligenes faecalis]; 0.14 µmol/min/mg (mutant enzyme A198V/I290F/H135Y/Y213H/T350S/Y177C/A285T, using (R)-2-chloromandelonitrile as substrate, in 50 mM potassium phosphate buffer, at pH 7.5 and 30°C) [Alcaligenes faecalis]; 0.52 µmol/min/mg (mutant enzyme A198V/I290F/H135Y/Y213H/T350S/Y177C/A285T, using (R)-2-chloromandelonitrile as substrate, in 50 mM potassium phosphate buffer, at pH 4.5 and 30°C) [Alcaligenes faecalis]; 0.62 µmol/min/mg (wild type enzyme, using (R)-2-chloromandelonitrile as substrate, in 50 mM potassium phosphate buffer, at pH 7.5 and 30°C) [Alcaligenes faecalis]
Variants: A198V (the mutant enzyme shows 2.4fold increased conversion rate of 2-phenylpropionitrile at pH 7.5 compared to the wild type enzyme) [Alcaligenes faecalis]; A198V/I290F (the mutant enzyme shows 1.2fold increased conversion rate of 2-phenylpropionitrile at pH 7.5 and 140% activity at pH 4.5 compared to the wild type enzyme) [Alcaligenes faecalis]; A198V/I290F/H135Y (the mutant enzyme shows 1.7fold increased conversion rate of 2-phenylpropionitrile at pH 7.5 and 150% activity at pH 4.5 compared to the wild type enzyme) [Alcaligenes faecalis]; A198V/I290F/H135Y/Y213H/T350S/Y177C/A285T (the mutant enzyme shows 2.8fold increased conversion rate of 2-phenylpropionitrile at pH 7.5 and 740% activity at pH 4.5 compared to the wild type enzyme) [Alcaligenes faecalis]; A198V/I290F/Y177C/A285T (the mutant enzyme shows 0.9fold conversion rate of 2-phenylpropionitrile at pH 7.5 and 240% activity at pH 4.5 compared to the wild type enzyme) [Alcaligenes faecalis]; A198V/I290F/Y213H/T350S (the mutant enzyme shows 2fold increased conversion rate of 2-phenylpropionitrile at pH 7.5 and 200% activity at pH 4.5 compared to the wild type enzyme) [Alcaligenes faecalis]; A198V/Q197H (the mutant enzyme shows 2.9fold increased conversion rate of 2-phenylpropionitrile at pH 7.5 compared to the wild type enzyme) [Alcaligenes faecalis]; A198V/Q197H/L176M (the mutant enzyme shows 6.5fold increased conversion rate of 2-phenylpropionitrile at pH 7.5 compared to the wild type enzyme) [Alcaligenes faecalis]; A198V/Q197H/L176M/V306I (the mutant enzyme shows 8fold increased conversion rate of 2-phenylpropionitrile at pH 7.5 compared to the wild type enzyme) [Alcaligenes faecalis]; I290F/Q3L (the mutant enzyme shows 2.3fold increased conversion rate of 2-phenylpropionitrile at pH 7.5 and 100% activity at pH 4.5 compared to the wild type enzyme) [Alcaligenes faecalis]
pH optimum: 7.5 (wild type enzyme) [Alcaligenes faecalis]
pH stability: 4-7.5 (the wild type enzyme shows no activity after 30 min incubation at pH 4.5, about 10% activity after 30 min incubation at pH 5.0, about 20% activity after 30 min incubation at pH 5.5, about 60% activity after 30 min incubation at pH 6.0, and 100% activity after 30 min incubation at pH 6.5-7.5) [Alcaligenes faecalis]
Purification: Ni Sepharose column chromatography [Alcaligenes faecalis]
Names used: NIT [Alcaligenes faecalis]

Yeom, S.J.; Lee, J.K.; Oh, D.K. A positively charged amino acid at position 129 in nitrilase from Rhodococcus rhodochrous ATCC 33278 is an essential residue for the activity with meta-substituted benzonitriles (2010), FEBS Lett., 584, 106-110.
Organisms: Rhodococcus rhodochrous, Rhodococcus rhodochrous ATCC 33278
Substrates and products: 3-aminobenzonitrile + H2O -> 3-aminobenzoic acid + NH3 [Rhodococcus rhodochrous, Rhodococcus rhodochrous ATCC 33278]; 3-methylbenzonitrile + H2O -> 3-methylbenzoic acid + NH3 [Rhodococcus rhodochrous, Rhodococcus rhodochrous ATCC 33278]; 4-aminobenzonitrile + H2O -> 4-aminobenzoic acid + NH3 [Rhodococcus rhodochrous, Rhodococcus rhodochrous ATCC 33278]; 4-methylbenzonitrile + H2O -> 4-methylbenzoic acid + NH3 [Rhodococcus rhodochrous]; benzonitrile + 2 H2O -> benzoic acid + NH3 [Rhodococcus rhodochrous, Rhodococcus rhodochrous ATCC 33278]; the wild type enzyme containing Arg129 is active only for meta- and para-substituted benzonitriles with a methyl or amino group, but shows no activity for ortho-substituted benzonitriles [Rhodococcus rhodochrous, Rhodococcus rhodochrous ATCC 33278]
KM: 0.456 mM for 3-aminobenzonitrile (mutant enzyme R129K, in 50 mM potassium phosphate (pH 7.5), at 25°C) [Rhodococcus rhodochrous]; 0.483 mM for 3-aminobenzonitrile (mutant enzyme R129H, in 50 mM potassium phosphate (pH 7.5), at 25°C) [Rhodococcus rhodochrous]; 0.55 mM for 3-methylbenzonitrile (mutant enzyme R129K, in 50 mM potassium phosphate (pH 7.5), at 25°C) [Rhodococcus rhodochrous]; 0.592 mM for 3-methylbenzonitrile (mutant enzyme R129H, in 50 mM potassium phosphate (pH 7.5), at 25°C) [Rhodococcus rhodochrous]; 1.068 mM for Benzonitrile (wild type enzyme, in 50 mM potassium phosphate (pH 7.5), at 25°C) [Rhodococcus rhodochrous]; 1.468 mM for Benzonitrile (mutant enzyme R129K, in 50 mM potassium phosphate (pH 7.5), at 25°C) [Rhodococcus rhodochrous]; 1.699 mM for 4-aminobenzonitrile (wild type enzyme, in 50 mM potassium phosphate (pH 7.5), at 25°C) [Rhodococcus rhodochrous]; 1.851 mM for 3-methylbenzonitrile (wild type enzyme, in 50 mM potassium phosphate (pH 7.5), at 25°C) [Rhodococcus rhodochrous]; 1.863 mM for 3-aminobenzonitrile (wild type enzyme, in 50 mM potassium phosphate (pH 7.5), at 25°C) [Rhodococcus rhodochrous]; 2.426 mM for 4-methylbenzonitrile (wild type enzyme, in 50 mM potassium phosphate (pH 7.5), at 25°C) [Rhodococcus rhodochrous]; 3.13 mM for Benzonitrile (mutant enzyme R129H, in 50 mM potassium phosphate (pH 7.5), at 25°C) [Rhodococcus rhodochrous]
kcat: 0.000129 s-1 for Benzonitrile (wild type enzyme, in 50 mM potassium phosphate (pH 7.5), at 25°C) [Rhodococcus rhodochrous]; 0.00014 s-1 for 3-aminobenzonitrile (mutant enzyme R129K, in 50 mM potassium phosphate (pH 7.5), at 25°C) [Rhodococcus rhodochrous]; 0.00015 s-1 for 3-aminobenzonitrile (mutant enzyme R129H, in 50 mM potassium phosphate (pH 7.5), at 25°C) [Rhodococcus rhodochrous]; 0.000158 s-1 for 3-methylbenzonitrile (mutant enzyme R129K, in 50 mM potassium phosphate (pH 7.5), at 25°C) [Rhodococcus rhodochrous]; 0.000162 s-1 for Benzonitrile (mutant enzyme R129K, in 50 mM potassium phosphate (pH 7.5), at 25°C) [Rhodococcus rhodochrous]; 0.00018 s-1 for 3-methylbenzonitrile (mutant enzyme R129H, in 50 mM potassium phosphate (pH 7.5), at 25°C) [Rhodococcus rhodochrous]; 0.000198 s-1 for 3-methylbenzonitrile (wild type enzyme, in 50 mM potassium phosphate (pH 7.5), at 25°C) [Rhodococcus rhodochrous]; 0.000283 s-1 for 4-aminobenzonitrile (wild type enzyme, in 50 mM potassium phosphate (pH 7.5), at 25°C) [Rhodococcus rhodochrous]; 0.000288 s-1 for 3-aminobenzonitrile (wild type enzyme, in 50 mM potassium phosphate (pH 7.5), at 25°C) [Rhodococcus rhodochrous]; 0.00047 s-1 for Benzonitrile (mutant enzyme R129H, in 50 mM potassium phosphate (pH 7.5), at 25°C) [Rhodococcus rhodochrous]; 0.000695 s-1 for 4-methylbenzonitrile (wild type enzyme, in 50 mM potassium phosphate (pH 7.5), at 25°C) [Rhodococcus rhodochrous]
kcat/KM: 0.001068 mM-1 s-1 for 3-methylbenzonitrile (wild type enzyme, in 50 mM potassium phosphate (pH 7.5), at 25°C) [Rhodococcus rhodochrous]; 0.0011 mM-1 s-1 for Benzonitrile (mutant enzyme R129K, in 50 mM potassium phosphate (pH 7.5), at 25°C) [Rhodococcus rhodochrous]; 0.001223 mM-1 s-1 for Benzonitrile (wild type enzyme, in 50 mM potassium phosphate (pH 7.5), at 25°C) [Rhodococcus rhodochrous]; 0.0015 mM-1 s-1 for Benzonitrile (mutant enzyme R129H, in 50 mM potassium phosphate (pH 7.5), at 25°C) [Rhodococcus rhodochrous]; 0.001548 mM-1 s-1 for 3-aminobenzonitrile (wild type enzyme, in 50 mM potassium phosphate (pH 7.5), at 25°C) [Rhodococcus rhodochrous]; 0.001667 mM-1 s-1 for 4-aminobenzonitrile (wild type enzyme, in 50 mM potassium phosphate (pH 7.5), at 25°C) [Rhodococcus rhodochrous]; 0.002867 mM-1 s-1 for 4-methylbenzonitrile (wild type enzyme, in 50 mM potassium phosphate (pH 7.5), at 25°C) [Rhodococcus rhodochrous]; 0.0029 mM-1 s-1 for 3-methylbenzonitrile (mutant enzyme R129K, in 50 mM potassium phosphate (pH 7.5), at 25°C) [Rhodococcus rhodochrous]; 0.003 mM-1 s-1 for 3-methylbenzonitrile (mutant enzyme R129H, in 50 mM potassium phosphate (pH 7.5), at 25°C) [Rhodococcus rhodochrous]; 0.00308 mM-1 s-1 for 3-aminobenzonitrile (mutant enzyme R129K, in 50 mM potassium phosphate (pH 7.5), at 25°C) [Rhodococcus rhodochrous]; 0.0032 mM-1 s-1 for 3-aminobenzonitrile (mutant enzyme R129H, in 50 mM potassium phosphate (pH 7.5), at 25°C) [Rhodococcus rhodochrous]
Specific activity: 0.6 µmol/min/mg (mutant enzyme N164A, using 3-methylbenzonitrile as substrate, in 50 mM potassium phosphate (pH 7.5), at 25°C) [Rhodococcus rhodochrous]; 5.1 µmol/min/mg (mutant enzyme V49A, using 3-methylbenzonitrile as substrate, in 50 mM potassium phosphate (pH 7.5), at 25°C) [Rhodococcus rhodochrous]; 5.2 µmol/min/mg (mutant enzyme M114A, using 3-methylbenzonitrile as substrate, in 50 mM potassium phosphate (pH 7.5), at 25°C) [Rhodococcus rhodochrous]; 7 µmol/min/mg (wild type enzyme, using benzonitrile as substrate, in 50 mM potassium phosphate (pH 7.5), at 25°C) [Rhodococcus rhodochrous]; 7.5 µmol/min/mg (mutant enzyme T115A, using 3-methylbenzonitrile as substrate, in 50 mM potassium phosphate (pH 7.5), at 25°C) [Rhodococcus rhodochrous]; 8 µmol/min/mg (mutant enzyme S188A, using 3-methylbenzonitrile as substrate, in 50 mM potassium phosphate (pH 7.5), at 25°C) [Rhodococcus rhodochrous]; 8.2 µmol/min/mg (mutant enzyme T115A, using benzonitrile as substrate, in 50 mM potassium phosphate (pH 7.5), at 25°C) [Rhodococcus rhodochrous]; 8.8 µmol/min/mg (mutant enzyme G103A, using benzonitrile as substrate, in 50 mM potassium phosphate (pH 7.5), at 25°C) [Rhodococcus rhodochrous]; 8.8 µmol/min/mg (mutant enzyme I104A, using 3-methylbenzonitrile as substrate, in 50 mM potassium phosphate (pH 7.5), at 25°C) [Rhodococcus rhodochrous]; 9 µmol/min/mg (mutant enzyme Q116A, using benzonitrile as substrate, in 50 mM potassium phosphate (pH 7.5), at 25°C) [Rhodococcus rhodochrous]; 9.6 µmol/min/mg (mutant enzyme G103A, using 3-methylbenzonitrile as substrate, in 50 mM potassium phosphate (pH 7.5), at 25°C) [Rhodococcus rhodochrous]; 9.7 µmol/min/mg (mutant enzyme N164A, using benzonitrile as substrate, in 50 mM potassium phosphate (pH 7.5), at 25°C) [Rhodococcus rhodochrous]; 9.9 µmol/min/mg (mutant enzyme M114A, using benzonitrile as substrate, in 50 mM potassium phosphate (pH 7.5), at 25°C) [Rhodococcus rhodochrous]; 9.9 µmol/min/mg (mutant enzyme Q116A, using 3-methylbenzonitrile as substrate, in 50 mM potassium phosphate (pH 7.5), at 25°C) [Rhodococcus rhodochrous]; 10 µmol/min/mg (mutant enzyme S188A, using benzonitrile as substrate, in 50 mM potassium phosphate (pH 7.5), at 25°C) [Rhodococcus rhodochrous]; 10.4 µmol/min/mg (mutant enzyme I104A, using benzonitrile as substrate, in 50 mM potassium phosphate (pH 7.5), at 25°C) [Rhodococcus rhodochrous]; 10.7 µmol/min/mg (wild type enzyme, using 3-methylbenzonitrile as substrate, in 50 mM potassium phosphate (pH 7.5), at 25°C) [Rhodococcus rhodochrous]; 11.6 µmol/min/mg (mutant enzymeV49A, using benzonitrile as substrate, in 50 mM potassium phosphate (pH 7.5), at 25°C) [Rhodococcus rhodochrous]; 14.5 µmol/min/mg (mutant enzyme R130A, using 3-methylbenzonitrile as substrate, in 50 mM potassium phosphate (pH 7.5), at 25°C) [Rhodococcus rhodochrous]; 17.7 µmol/min/mg (mutant enzyme R130A, using benzonitrile as substrate, in 50 mM potassium phosphate (pH 7.5), at 25°C) [Rhodococcus rhodochrous]; 22.4 µmol/min/mg (mutant enzyme Y142A, using benzonitrile as substrate, in 50 mM potassium phosphate (pH 7.5), at 25°C) [Rhodococcus rhodochrous]; 26 µmol/min/mg (mutant enzyme Y142A, using 3-methylbenzonitrile as substrate, in 50 mM potassium phosphate (pH 7.5), at 25°C) [Rhodococcus rhodochrous]
Variants: G103A (the mutant exhibits decreased specific activity with 3-methylbenzonitrile and increased specific activity with benzonitrile compared to the wild type enzyme) [Rhodococcus rhodochrous]; I104A (the mutant exhibits decreased specific activity with 3-methylbenzonitrile and increased specific activity with benzonitrile compared to the wild type enzyme) [Rhodococcus rhodochrous]; M114A (the mutant exhibits decreased specific activity with 3-methylbenzonitrile and increased specific activity with benzonitrile compared to the wild type enzyme) [Rhodococcus rhodochrous]; N164A (the mutant exhibits decreased specific activity with 3-methylbenzonitrile and increased specific activity with benzonitrile compared to the wild type enzyme) [Rhodococcus rhodochrous]; Q116A (the mutant exhibits decreased specific activity with 3-methylbenzonitrile and increased specific activity with benzonitrile compared to the wild type enzyme) [Rhodococcus rhodochrous]; R129A (the mutant exhibits no activity with 3-methylbenzonitrile and benzonitrile) [Rhodococcus rhodochrous]; R129H (the mutant enzyme is active only for meta-substituted benzonitriles) [Rhodococcus rhodochrous]; R129K (the mutant enzyme is active only for meta-substituted benzonitriles) [Rhodococcus rhodochrous]; R130A (the mutant exhibits increased specific activity with 3-methylbenzonitrile and benzonitrile compared to the wild type enzyme) [Rhodococcus rhodochrous]; S188A (the mutant exhibits decreased specific activity with 3-methylbenzonitrile and increased specific activity with benzonitrile compared to the wild type enzyme) [Rhodococcus rhodochrous]; T115A (the mutant exhibits decreased specific activity with 3-methylbenzonitrile and increased specific activity with benzonitrile compared to the wild type enzyme) [Rhodococcus rhodochrous]; V49A (the mutant exhibits decreased specific activity with 3-methylbenzonitrile and increased specific activity with benzonitrile compared to the wild type enzyme) [Rhodococcus rhodochrous]; Y142A (the mutant exhibits decreased specific activity with 3-methylbenzonitrile and increased specific activity with benzonitrile compared to the wild type enzyme) [Rhodococcus rhodochrous]
Cloning: expressed in Escherichia coli strain ER2566 [Rhodococcus rhodochrous]

Agerbirk, N.; Olsen, C.E.; Poulsen, E.; Jacobsen, N.; Hansen, P.R. Complex metabolism of aromatic glucosinolates in Pieris rapae caterpillars involving nitrile formation, hydroxylation, demethylation, sulfation, and host plant dependent carboxylic acid formation (2010), Insect Biochem. Mol. Biol., 40, 126-137.
Organisms: Arabis hirsuta
Substrates and products: 3-(4-hydroxyphenyl)propanenitrile + H2O -> 3-(4-hydroxyphenyl)propanoic acid + NH3; 4-hydroxyphenylacetonitrile + H2O -> 4-hydroxyphenylacetic acid + NH3
Source tissue: leaf

Thuku, R.; Brady, D.; Benedik, M.; Sewell, B. Microbial nitrilases: Versatile, spiral forming, industrial enzymes (2009), J. Appl. Microbiol., 106, 703-727.
Organisms: Aeribacillus pallidus, Aeribacillus pallidus Dac521, Arabidopsis thaliana, Arthrobacter sp., Aspergillus niger, Aspergillus niger K10, Bradyrhizobium japonicum, Bradyrhizobium japonicum USDA 110, Brassica napus, Fusarium oxysporum f. sp. melonis, Fusarium solani, Fusarium solani IMI 196840, Fusarium solani O1, Rhodococcus rhodochrous, Rhodococcus rhodochrous ATCC 39484, Rhodococcus rhodochrous PA-34, Rhodococcus sp., Rhodococcus sp. NCIMB 11215, Rhodococcus sp. NCIMB 11216
Protein: Q0PIV8 [Aeribacillus pallidus, Aeribacillus pallidus Dac521]; NIT1 (P32961) [Arabidopsis thaliana]; strain J1 [Arthrobacter sp.]; A9QXE0 [Aspergillus niger, Aspergillus niger K10]
Substrates and products: 2-furanocarbonnitrile + H2O -> 2-furanocarboxylic acid + NH3 (171% activity compared to benzonitrile) [Rhodococcus rhodochrous, Rhodococcus rhodochrous ATCC 39484, Rhodococcus rhodochrous PA-34]; 3-nitrobenzonitrile + H2O -> 3-nitrobenzoic acid + NH3 (174.8% activity compared to benzonitrile) [Rhodococcus sp., Rhodococcus sp. NCIMB 11216, Rhodococcus sp. NCIMB 11215]; 3-nitrobenzonitrile + H2O -> 3-nitrobenzoic acid + NH3 (841.7% activity compared to benzonitrile) [Rhodococcus sp., Rhodococcus sp. NCIMB 11216, Rhodococcus sp. NCIMB 11215]; 3-phenylpropionitrile + H2O -> 3-phenylpropionic acid + NH3 (the enzyme has 270times more activity with 3-phenylpropionitrile than that observed with benzonitrile) [Arabidopsis thaliana]; 4-cyanopyridine + 2 H2O -> 4-pyridinecarboxylic acid + NH3 (130% activity compared to benzonitrile) [Fusarium solani, Fusarium solani IMI 196840, Fusarium solani O1]; 4-cyanopyridine + H2O -> pyridine 4-carboxylic acid + NH3 (410.7% activity compared to benzonitrile) [Aspergillus niger, Aspergillus niger K10]; 4-tolunitrile + H2O -> 4-methylbenzoic acid + NH3 (125% activity compared to benzonitrile) [Arthrobacter sp.]; acrylonitrile + H2O -> acrylic acid + NH3 (22.4% activity compared to benzonitrile) [Rhodococcus rhodochrous, Rhodococcus rhodochrous ATCC 39484, Rhodococcus rhodochrous PA-34]; acrylonitrile + H2O -> acrylic acid + NH3 (35% activity compared to benzonitrile) [Fusarium oxysporum f. sp. melonis]; acrylonitrile + H2O -> acrylic acid + NH3 (6.6% activity compared to benzonitrile) [Fusarium solani, Fusarium solani IMI 196840, Fusarium solani O1]; benzonitrile + 2 H2O -> benzoic acid + NH3 [Bradyrhizobium japonicum, Arabidopsis thaliana, Bradyrhizobium japonicum USDA 110]; benzonitrile + 2 H2O -> benzoic acid + NH3 (100% activity) [Rhodococcus rhodochrous, Arthrobacter sp., Rhodococcus sp., Fusarium solani, Aspergillus niger, Aeribacillus pallidus, Fusarium oxysporum f. sp. melonis, Rhodococcus sp. NCIMB 11216, Fusarium solani IMI 196840, Fusarium solani O1, Aeribacillus pallidus Dac521, Rhodococcus rhodochrous ATCC 39484, Aspergillus niger K10, Rhodococcus sp. NCIMB 11215, Rhodococcus rhodochrous PA-34]; crotonitrile + H2O -> crotonic acid + NH3 (80.3% activity compared to benzonitrile) [Aeribacillus pallidus, Aeribacillus pallidus Dac521]; hydrocinnamonitrile + H2O -> hydrocinnamic acid + NH3 (the enzyme has 431times more activity with hydrocinnamonitrile than that observed with benzonitrile) [Bradyrhizobium japonicum, Bradyrhizobium japonicum USDA 110]; phenylpropionitrile + 2 H2O -> phenylpropionic acid + NH3 [Brassica napus]; propionitrile + H2O -> propionic acid + NH3 [Rhodococcus sp., Rhodococcus sp. NCIMB 11216, Rhodococcus sp. NCIMB 11215]
Activators (+): Benzonitrile [Rhodococcus sp.]
KM: 0.043 mM for phenylpropionitrile (pH and temperature not specified in the publication) [Brassica napus]
Subunits: homodecamer (10 * 34500) [Bradyrhizobium japonicum]; homodecamer or homododecamer (10 * 38500 or 12 * 38500) [Aspergillus niger]; homodecamer or homoundecamer (10 * 38000 or 11 * 38000) [Brassica napus]; homododecamer (12 * 45000) [Rhodococcus sp.]; homododecamer (12 * 45800) [Rhodococcus sp.]; homododecamer (14 * 38000) [Arabidopsis thaliana]; homooctamer (8 * 76000) [Fusarium solani]; homotetradecamer (14 * 37000) [Fusarium oxysporum f. sp. melonis]; homotetradecamer (14 * 40000) [Rhodococcus rhodochrous, Fusarium solani]; homotetradecamer (14 * 41000) [Aeribacillus pallidus]; monomer (1 * 30000) [Arthrobacter sp.]; monomer (1 * 45000) [Rhodococcus rhodochrous]
Molecular weight: 30000 Da [Arthrobacter sp.]; 34500 Da (10 * 34500) [Bradyrhizobium japonicum]; 37000 Da (14 * 37000) [Fusarium oxysporum f. sp. melonis]; 38000 Da (10 * 38000 or 11 * 38000) [Brassica napus]; 38000 Da (14 * 38000) [Arabidopsis thaliana]; 38500 Da (10 * 38500 or 12 * 38500) [Aspergillus niger]; 40000 Da (14 * 40000) [Rhodococcus rhodochrous, Fusarium solani]; 41000 Da (14 * 41000) [Aeribacillus pallidus]; 45000 Da [Rhodococcus rhodochrous]; 45000 Da (12 * 45000) [Rhodococcus sp.]; 45800 Da (12 * 45800) [Rhodococcus sp.]; 76000 Da (8 * 76000) [Fusarium solani]; 340000 Da [Bradyrhizobium japonicum]; 420000 Da [Brassica napus]; 450000 Da [Arabidopsis thaliana]; 550000 Da [Fusarium oxysporum f. sp. melonis]; 560000 Da [Rhodococcus rhodochrous, Rhodococcus sp.]; 580000 Da [Fusarium solani]; 600000 Da [Aeribacillus pallidus]; 620000 Da [Fusarium solani]; 650000 Da (above 650000 Da) [Aspergillus niger]
pH optimum: 6-11 [Fusarium oxysporum f. sp. melonis]; 7-8 [Bradyrhizobium japonicum]; 7-9.5 [Rhodococcus sp.]; 7.5 [Rhodococcus rhodochrous]; 7.6 [Aeribacillus pallidus]; 7.8-9.1 [Fusarium solani]; 8 [Rhodococcus sp., Fusarium solani, Aspergillus niger]; 8.5 [Arthrobacter sp.]; 9 [Brassica napus, Arabidopsis thaliana]
Temperature optimum: 30 °C [Rhodococcus sp.]; 35 °C [Rhodococcus rhodochrous, Brassica napus, Arabidopsis thaliana]; 40-45 °C [Fusarium solani]; 40 °C [Rhodococcus rhodochrous, Arthrobacter sp., Fusarium oxysporum f. sp. melonis]; 45 °C [Bradyrhizobium japonicum, Aspergillus niger]; 65 °C [Aeribacillus pallidus]
Application: industry (the high chemical specificity and frequent enantioselectivity of nitrilases makes them attractive biocatalysts for the production of fine chemicals and pharmaceutical intermediates. Nitrilases are also used in the treatment of toxic industrial effluent and cyanide remediation) [Rhodococcus rhodochrous, Arthrobacter sp., Rhodococcus sp., Fusarium solani, Aspergillus niger, Aeribacillus pallidus, Fusarium oxysporum f. sp. melonis]
Names used: NIT1 [Arabidopsis thaliana]

Winkler, M.; Kaplan, O.; Vejvoda, V.; Klempier, N.; Martinkova, L. Biocatalytic application of nitrilases from Fusarium solani O1 and Aspergillus niger K10 (2009), J. Mol. Catal. B, 59, 243-247.
Organisms: Aspergillus niger, Aspergillus niger K10, Fusarium solani, Fusarium solani O1
Substrates and products: (2S)-1-[(4-methylphenyl)sulfonyl]piperidine-2-carbonitrile + H2O -> ? (poor substrate) [Aspergillus niger, Fusarium solani, Fusarium solani O1, Aspergillus niger K10]; (3R)-1-[(4-methylphenyl)sulfonyl]piperidine-3-carbonitrile + H2O -> ? (poor substrate) [Aspergillus niger, Fusarium solani, Fusarium solani O1, Aspergillus niger K10]; (3R)-3-methyl-1-[(4-methylphenyl)sulfonyl]pyrrolidine + H2O -> ? (preferred substrate, amides are by-products of the nitrilase-catalyzed reaction) [Aspergillus niger, Fusarium solani, Fusarium solani O1, Aspergillus niger K10]; 1-[(4-methylphenyl)sulfonyl]piperidine-4-carbonitrile + H2O -> ? (preferred substrate) [Aspergillus niger, Fusarium solani, Fusarium solani O1, Aspergillus niger K10]; benzyl (2S)-2-cyanopiperidine-1-carboxylate + H2O -> ? (poor substrate) [Aspergillus niger, Fusarium solani]; benzyl (3R)-3-methylpyrrolidine-1-carboxylate + H2O -> ? (preferred substrate) [Aspergillus niger, Fusarium solani]; benzyl 4-cyanopiperidine-1-carboxylate + H2O -> ? (preferred substrate) [Aspergillus niger, Fusarium solani]; benzyl [(1R,3R)-3-cyanocyclohexyl]carbamate + H2O -> ? (preferred substrate) [Aspergillus niger, Fusarium solani]; benzyl [(1S,3R)-3-cyanocyclohexyl]carbamate + H2O -> ? (preferred substrate) [Aspergillus niger, Fusarium solani]; the enzyme shows a strong diastereopreference for cis- versus trans-gamma-amino nitriles [Aspergillus niger, Fusarium solani, Fusarium solani O1, Aspergillus niger K10]; N-[(1R,3R)-3-cyanocyclopentyl]-4-methylbenzenesulfonamide + H2O -> ? (poor substrate) [Aspergillus niger, Fusarium solani]; N-[(1S,3R)-3-cyanocyclohexyl]-4-methylbenzenesulfonamide + H2O -> ? (preferred substrate) [Aspergillus niger, Fusarium solani]; N-[(1S,3R)-3-cyanocyclohexyl]benzamide + H2O -> ? (poor substrate) [Aspergillus niger, Fusarium solani]; N-[(1S,3R)-3-cyanocyclopentyl]-4-methylbenzenesulfonamide + H2O -> ? (preferred substrate) [Aspergillus niger, Fusarium solani]
Source tissue: mycelium [Aspergillus niger, Fusarium solani]